Complex: Mediator complex
Species: Homo sapiens
Database: CORUM
Description: Regulation of transcription by RNA polymerase II (Pol II) is controlled by specific combinations of sequence-specific, DNA binding regulatory transcription factors (TFs) bound to a gene's promoter and enhancer regions. These TFs interact with several multiprotein complexes that remodel the chromatin context of the promoter, integrate signals from multiple TFs to control the frequency of transcription initiation, and regulate the efficiency of transcription elongation. One such complex is the Mediator, an ~2-megadalton complex of 20 to 30 subunits that is believed to function as a molecular bridge by simultaneously interacting with both DNA-bound TFs and Pol II. Several identical subunits appear in protein complexes like DRIP/ARC, CRSP, NAT, PC2, SMCC and Mediator, indicating that unique classes of transcription activators may share common sets or subsets of cofactors.
Synonyms: Mediator of transcriptional regulation
Functions: nucleus; positive regulation of DNA-templated transcription
Purification: anti tag coimmunoprecipitation; mass spectrometry studies of complexes
Reference: PMID 15175163

Subunits (32):
- MED23 (mediator complex subunit 23): Mediator of RNA polymerase II transcription subunit 23
- MED29 (mediator complex subunit 29): Mediator of RNA polymerase II transcription subunit 29
- MED13 (mediator complex subunit 13): Mediator of RNA polymerase II transcription subunit 13
- MED8 (mediator complex subunit 8): Mediator of RNA polymerase II transcription subunit 8
- MED11 (mediator complex subunit 11): Mediator of RNA polymerase II transcription subunit 11
- MED20 (mediator complex subunit 20): Mediator of RNA polymerase II transcription subunit 20
- MED4 (mediator complex subunit 4): Mediator of RNA polymerase II transcription subunit 4
- MED17 (mediator complex subunit 17): Mediator of RNA polymerase II transcription subunit 17
- MED25 (mediator complex subunit 25): Mediator of RNA polymerase II transcription subunit 25
- MED30 (mediator complex subunit 30): Mediator of RNA polymerase II transcription subunit 30
- MED15 (mediator complex subunit 15): Mediator of RNA polymerase II transcription subunit 15
- MED1 (mediator complex subunit 1): Mediator of RNA polymerase II transcription subunit 1
- MED16 (mediator complex subunit 16): Mediator of RNA polymerase II transcription subunit 16
- MED18 (mediator complex subunit 18): Mediator of RNA polymerase II transcription subunit 18
- CDK8 (cyclin dependent kinase 8): Cyclin-dependent kinase 8
- MED12 (mediator complex subunit 12): Mediator of RNA polymerase II transcription subunit 12
- MED27 (mediator complex subunit 27): Mediator of RNA polymerase II transcription subunit 27
- MED10 (mediator complex subunit 10): Mediator of RNA polymerase II transcription subunit 10
- MED6 (mediator complex subunit 6): Mediator of RNA polymerase II transcription subunit 6
- MED22 (mediator complex subunit 22): Mediator of RNA polymerase II transcription subunit 22
- MED31 (mediator complex subunit 31): Mediator of RNA polymerase II transcription subunit 31
- CDK19 (cyclin dependent kinase 19): Cyclin-dependent kinase 19
- MED7 (mediator complex subunit 7): Mediator of RNA polymerase II transcription subunit 7
- MED19 (mediator complex subunit 19): Mediator of RNA polymerase II transcription subunit 19
- MED24 (mediator complex subunit 24): Mediator of RNA polymerase II transcription subunit 24
- CCNC (cyclin C): Cyclin-C
- MED28 (mediator complex subunit 28): Mediator of RNA polymerase II transcription subunit 28
- MED13L (mediator complex subunit 13L): Mediator of RNA polymerase II transcription subunit 13-like
- MED9 (mediator complex subunit 9): Mediator of RNA polymerase II transcription subunit 9
- MED26 (mediator complex subunit 26): Mediator of RNA polymerase II transcription subunit 26
- MED21 (mediator complex subunit 21): Mediator of RNA polymerase II transcription subunit 21
- MED14 (mediator complex subunit 14): Mediator of RNA polymerase II transcription subunit 14
